Automatic matches of the figure's words to Homo sapiens gene names (unchecked): MYD88, IRAK1, IRAK4, IRAK3, IRAK2, TRAF6, TAB2, TAB3

Caption: A schematic illustration of the IL1-R/TLR/NF-κB pathway with emphasis on activation of different NF-κB subunits via the IRAK1/TRAF6-mediated pathway. Created with BioRender.com
Paper: The Molecular Basis and Clinical Consequences of Chronic Inflammation in Prostatic Diseases: Prostatitis, Benign Prostatic Hyperplasia, and Prostate Cancer. Saheed Oluwasina Oseni, et al. Cancers (Basel). 2023 Jun;15(12). PMC10296711, F12
Pathway figure: Schematic illustration of the IL1-R/TLR/NFKB pathway with emphasis on activation of different NFKB subunits via the IRAK1/TRAF6-mediated pathway
